Glycine biosynthesis in Chlorobium limicola (strain DSM 245 / NBRC 103803 / 6330)

Class: Amino-acid biosynthesis

Sub-pathway: glycine from L-serine
Step 1 of 1: Serine hydroxymethyltransferase, gene glyA (Clim_1965), UniProt B3EFN5, EC 2.1.2.1
  (6R)-5,10-methylene-5,6,7,8-tetrahydrofolate + glycine + H2O = (6S)-5,6,7,8-tetrahydrofolate + L-serine [RHEA:15481]
  Cofactors: pyridoxal 5'-phosphate
  Location: Cytoplasm
  Function: Catalyzes the reversible interconversion of serine and glycine with tetrahydrofolate (THF) serving as the one-carbon carrier. This reaction serves as the major source of one-carbon groups required for the biosynthesis of purines, thymidylate, methionine, and other important biomolecules. Also exhibits THF-independent aldolase activity toward beta-hydroxyamino acids, producing glycine and aldehydes, via a retro-aldol mechanism.
  Evidence for the pathway: by sequence model
